L-Tyrosine exchange in an organism that the file does not name
Subsystem of OptFlux repository model iAK692, a genome-scale metabolic model of an organism that the file does not name. It holds 2 reactions.

1. L-tyrosine transport via diffusion (extracellular to periplasm)
   L-tyrosine [cytosol] <=> L-tyrosine [extra_organism] Closed in the default model.

Boundary reactions, extra_organism, closed by default: L-tyrosine.